MNXR202701: reaction in the MetaNetX namespace

Reaction: (2E)-decenoyl-CoA + H(+) + oxaloacetate = (4-octa-1-enyl-2,5-dioxo-2,5-dihydro-3-furanyl)acetate + CoA + H2O
Mass and charge balanced.

The same reaction in each source database:
- Rhea 77623: (2E)-decenoyl-CoA + oxaloacetate + H(+) = (4-octa-1-enyl-2,5-dioxo-2,5-dihydro-3-furanyl)acetate + CoA + H2O
